Reaction: UDPglucose + Phenylthioacetohydroximate <-> UDP + Desulfoglucotropeolin (SABIO-RK)
MetaNetX Reaction: MNXR139184
Rhea Reaction: 13759 13760 13758 13757
MetaCyc Reaction: 2.4.1.195-RXN

Arabidopsis thaliana: N-hydroxythioamide S-beta-glucosyltransferase (EC 2.4.1.195), Q48676. Source: Arabidopsis glucosyltransferase UGT74B1 functions in glucosinolate biosynthesis and auxin homeostasis (PMID 15584955).
  - UDPglucose + Phenylthioacetohydroximate => UDP + Desulfoglucotropeolin; recombinant; pH 6, 25 °C; concentration(unknown compound) 0.0019 mg/ml, kcat 1 s^-1, concentration(Phenylthioacetohydroximate) 2e-06 to 1.4e-05 M, kcat/Km(Phenylthioacetohydroximate) 1.72e+05 M^-1 s^-1, concentration(UDPglucose) 0.0005 M, Km(Phenylthioacetohydroximate) 5.8e-06 ± 3.1e-06 M
  - UDPglucose + Phenylthioacetohydroximate => UDP + Desulfoglucotropeolin; recombinant; pH 6, 25 °C; concentration(UDPglucose) 1e-05 to 0.005 M, Km(UDPglucose) 4.8e-05 ± 2.3e-05 M, concentration(unknown compound) 0.0019 mg/ml, concentration(Phenylthioacetohydroximate) 0.0001 M